Folate (cpd00393) in ModelSEED biochemistry

formula C19H17N7O6, charge -2, mass 439.0; SMILES Nc1nc2ncc(CNc3ccc(C(=O)N[C@@H](CCC(=O)[O-])C(=O)[O-])cc3)nc2c(=O)[nH]1; InChIKey OVBPIULPVIDEAO-LBPRGKRZSA-L

Synonyms: FOL; Folic acid; N-(4-{[(2-amino-4-oxo-3,4-dihydropteridin-6-yl)methyl]amino}benzoyl)-L-glutamate(2-); Pteroylglutamic acid; folic acid; pteroyl-L-glutamate; pteroyl-L-monoglutamate; pteroylglutamate

KEGG C00504; MetaCyc CPD-12826; ChEBI 62501; BiGG fol

Formed in:
- NAD + Tetrahydrofolate <=> NADH + 3 H+ + Folate (rxn00685, EC 1.5.1.3)
- NADP + Tetrahydrofolate <=> NADPH + 3 H+ + Folate (rxn00687, EC 1.5.1.3)
- NAD + Dihydrofolate <=> NADH + H+ + Folate (rxn01601, EC 1.5.1.3)
- NADP + Dihydrofolate <=> NADPH + H+ + Folate (rxn01602, EC 1.5.1.3)
- H+ [outside] + Folate [outside] <=> H+ [inside] + Folate [inside] (rxn05255)
- 2 NAD + Tetrahydrofolate <=> 2 NADH + 2 H+ + Folate (rxn14120, EC 1.5.1.3)
- Folate [inside] <=> Folate [outside] (rxn29888)
- H2O [inside] + ATP [inside] + Folate [inside] => ADP [inside] + Phosphate [inside] + H+ [inside] + Folate [outside] (rxn56161)
Consumed in:
- 2 NADPH + 2 H+ + Folate <=> 2 NADP + Tetrahydrofolate (rxn12649, EC 1.5.1.3)
- H2O + Folate => Pteroic acid + Glutamates (rxn18064, EC 3.4.17.11)
- Folate <=> Folate_biomass (rxn31146)
- Folate <=> C00504_biomass (rxn31737)
- H2O + Folate => L-Glutamate + Pteroic acid (rxn35677, EC 3.4.17.11)